Organism: Homo sapiens
Source: PhosphoSitePlus regulatory sites

Modified sites with a known effect (13):
- Y97 phosphorylation: VKLNLPDyYKIIKTP | domain Bromodomain | function: protein stabilization; molecular association, regulation; ubiquitination | process: carcinogenesis, induced; chromatin organization, altered; transcription, induced | protein binding: BET1 (disrupted); STAT3 (induced); UCHL3 (induced) | other binding: DNA (induced) | note: inhibits ubiquitination | PMID 34290255
- Y98 phosphorylation: KLNLPDYyKIIKTPM | domain Bromodomain | function: protein stabilization; molecular association, regulation; ubiquitination | process: carcinogenesis, induced; chromatin organization, altered; transcription, induced | protein binding: BET1 (disrupted); STAT3 (induced); UCHL3 (induced) | other binding: DNA (induced) | note: inhibits ubiquitination | PMID 34290255
- K99 methylation: LNLPDYYkIIKTPMD | function: molecular association, regulation | process: transcription, induced; transcription, inhibited; translation, inhibited | protein binding: E2F1 (induced) | note: HPV transcriptional activation; inhibits the expression of genes involved in mRNA translation, translation?related target genes | PMID 34039605; 36300937
- R179 monomethylation: MIVQAKGrGRGRKET | process: carcinogenesis, induced; DNA repair, induced; cell growth, induced; transcription, induced | PMID 36475791
- R179 dimethylation: MIVQAKGrGRGRKET | function: phosphorylation | process: cell motility, induced | PMID 37737256
- R181 monomethylation: VQAKGRGrGRKETGT | process: carcinogenesis, induced; DNA repair, induced; cell growth, induced; transcription, induced | PMID 36475791
- R181 dimethylation: VQAKGRGrGRKETGT | function: phosphorylation | process: cell motility, induced | PMID 37737256
- R183 monomethylation: AKGRGRGrKETGTAK | process: carcinogenesis, induced; DNA repair, induced; cell growth, induced; transcription, induced | PMID 36475791
- R183 dimethylation: AKGRGRGrKETGTAK | function: phosphorylation | process: cell motility, induced | PMID 37737256
- T204 phosphorylation: PNTTQAStPPQTQTP | function: protein stabilization; molecular association, regulation; protein conformation | process: transcription, induced | protein binding: CDK9 (induced); PIN1 (induced) | PMID 28481868
- S492 phosphorylation: SSDSSSDsSSDSDSS | function: molecular association, regulation | protein binding: BID (induced) | PMID 23317504
- S494 phosphorylation: DSSSDSSsDSDSSTD | function: molecular association, regulation | protein binding: p53 (induced) | PMID 23317504
- S1117 phosphorylation: VKEEKIHsPIIRSEP | function: molecular association, regulation; phosphorylation | process: apoptosis, inhibited | other binding: DNA (induced) | note: induces phosphorylation of DDR elements | PMID 37737566

Protein: BRD4 (bromodomain containing 4)
Protein type: KINASE; Kinase, protein; Protein kinase, Ser/Thr (non-receptor); Protein kinase, atypical
UniProt: O60885
